Relations between molecules in a Homo sapiens pathway from HumanCyc.
These relations were computed from reaction records, so a cited paper may support only one of the underlying steps.

CISD1 catalyses a step that precedes the step catalysed by GOT1 [PMID 7460273, 27827456, 36194135]; MPST [PMID 16107337, 36194135].
GOT1 catalyses a step that precedes the step catalysed by CISD1 [PMID 7460273, 27827456, 36194135]; MPST [PMID 4828222, 7113743, 15189131, 16107337].
2-oxoglutarate(2-) is consumed under control of CISD1 [PMID 36194135]; GOT1 [PMID 2225456, 2241899, 3346220, 6930651, 7113743, 7460273 and 3 more].
L-cysteine zwitterion is consumed under control of CISD1 [PMID 36194135]; GOT1 [PMID 7113743].
3-mercaptopyruvate is consumed under control of MPST [PMID 4828222, 16107337].
2-oxoglutarate(2-) is used to produce L-glutamate(1-) [PMID 429360, 454616, 754189, 1737786, 1931970, 1973834 and 49 more]; 3-mercaptopyruvate [PMID 754189, 7113743, 15189131].
L-glutamate(1-) is used to produce 2-oxoglutarate(2-) [PMID 429360, 454616, 754189, 1737786, 1931970, 1973834 and 43 more]; L-cysteine zwitterion.
L-cysteine zwitterion is used to produce L-glutamate(1-) [PMID 754189, 9537447, 20191298, 21527544]; 3-mercaptopyruvate.
3-mercaptopyruvate is used to produce pyruvate [PMID 851908, 1953758, 4828222]; L-cysteine zwitterion, hydrogen sulfide; 2-oxoglutarate(2-) [PMID 754189, 7113743, 15189131].
CISD1 controls production of 3-mercaptopyruvate, L-glutamate(1-) [PMID 36194135].
GOT1 controls production of L-glutamate(1-) [PMID 2225456, 2241899, 3346220, 6930651, 7113743, 7460273 and 3 more]; 3-mercaptopyruvate [PMID 7113743, 15189131].
MPST controls production of pyruvate [PMID 3526995, 4828222, 10506943, 12871026, 16107337, 18855522 and 13 more]; hydrogen sulfide [PMID 16107337].
2-oxoglutarate(2-) reacts with L-cysteine zwitterion [PMID 754189, 9537447, 20191298, 21527544].
L-glutamate(1-) reacts with 3-mercaptopyruvate [PMID 754189, 7113743, 15189131].

Genes (3): CISD1, GOT1, MPST
Small molecules (6): 2-oxoglutarate(2-); 3-mercaptopyruvate; L-cysteine zwitterion; L-glutamate(1-); hydrogen sulfide; pyruvate

Pathway: L-cysteine degradation III